Organism: Helicobacter pylori (strain P12)

Member: GTP 3',8-cyclase, gene moaA (HPP12_0777), UniProt B6JM01, EC 4.1.99.22
  GTP + AH2 + S-adenosyl-L-methionine = (8S)-3',8-cyclo-7,8-dihydroguanosine 5'-triphosphate + 5'-deoxyadenosine + L-methionine + A + H(+) [RHEA:49576]
  Cofactors: [4Fe-4S] cluster
  Function: Catalyzes the cyclization of GTP to (8S)-3',8-cyclo-7,8-dihydroguanosine 5'-triphosphate.
  Evidence for the pathway: by sequence model
Member: Cyclic pyranopterin monophosphate synthase, gene moaC (HPP12_0805), UniProt B6JM29, EC 4.6.1.17
  (8S)-3',8-cyclo-7,8-dihydroguanosine 5'-triphosphate = cyclic pyranopterin phosphate + diphosphate [RHEA:49580]
  Function: Catalyzes the conversion of (8S)-3',8-cyclo-7,8-dihydroguanosine 5'-triphosphate to cyclic pyranopterin monophosphate (cPMP).
  Evidence for the pathway: by sequence model

Pathway: molybdopterin biosynthesis (cofactor biosynthesis) in Helicobacter pylori (strain P12).
